Pathway figure: A hypothetical illustration for the mechanism of resveratrol on the EMT of colorectal cancer
Paper: Resveratrol suppresses epithelial-to-mesenchymal transition in colorectal cancer through TGF-β1/Smads signaling pathway mediated Snail/E-cadherin expression. Qing Ji, et al. BMC Cancer. 2015;15:97. PMC4362662, F7
Text mining of the figure suggests these Homo sapiens genes: SMAD3, SMAD2, CDH1
